Organism: Bos taurus (Bovine)

Member: Phospholipase DDHD1, gene DDHD1, UniProt O46606, EC 3.1.1.111, 3.1.1.32, 3.1.1.118
  a 1,2-diacyl-sn-glycero-3-phosphate + H2O => a 2-acyl-sn-glycerol 3-phosphate + a fatty acid + H(+) [RHEA:44648] PMID:10924127, PMID:7937808, PMID:9488669
  a 1,2-diacyl-sn-glycero-3-phospho-(1D-myo-inositol) + H2O => a 2-acyl-sn-glycero-3-phospho-D-myo-inositol + a fatty acid + H(+) [RHEA:35263]
  1-octadecanoyl-2-(5Z,8Z,11Z,14Z-eicosatetraenoyl)-sn-glycero-3-phospho-(1D-myo-inositol) + H2O => 2-(5Z,8Z,11Z,14Z-eicosatetraenoyl)-sn-glycero-3-phospho-(1D-myo-inositol) + octadecanoate + H(+) [RHEA:73967]
  a 1-acyl-2-(5Z,8Z,11Z,14Z-eicosatetraenoyl)-sn-glycero-3-phospho-(1D-myo-inositol) + H2O => 2-(5Z,8Z,11Z,14Z-eicosatetraenoyl)-sn-glycero-3-phospho-(1D-myo-inositol) + a fatty acid + H(+) [RHEA:73971]
  1,2-dihexadecanoyl-sn-glycero-3-phospho-(1D-myo-inositol) + H2O => 2-hexadecanoyl-sn-glycero-3-phospho-(1D-myo-inositol) + hexadecanoate + H(+) [RHEA:66708]
  1,2-di-(9Z-octadecenoyl)-sn-glycero-3-phosphate + H2O => 2-(9Z-octadecenoyl)-sn-glycero-3-phosphate + (9Z)-octadecenoate + H(+) [RHEA:45128] PMID:10924127, PMID:7937808, PMID:9488669
  a 1-acyl-2-(5Z,8Z,11Z,14Z)-eicosatetraenoyl-sn-glycero-3-phosphate + H2O => 2-(5Z,8Z,11Z,14Z-eicosatetraenoyl)-sn-glycero-3-phosphate + a fatty acid + H(+) [RHEA:73975] PMID:7937808
  1-hexadecanoyl-2-(9Z-octadecenoyl)-sn-glycero-3-phosphate + H2O => 2-(9Z-octadecenoyl)-sn-glycero-3-phosphate + hexadecanoate + H(+) [RHEA:40943] PMID:10924127, PMID:7937808
  1-hexadecanoyl-2-(9Z-octadecenoyl)-sn-glycero-3-phospho-L-serine + H2O => 2-(9Z-octadecenoyl)-sn-glycero-3-phospho-L-serine + hexadecanoate + H(+) [RHEA:43968]
  1,2-di-(5Z,8Z,11Z,14Z)-eicosatetraenoyl-sn-glycero-3-phosphate + H2O => 2-(5Z,8Z,11Z,14Z-eicosatetraenoyl)-sn-glycero-3-phosphate + (5Z,8Z,11Z,14Z)-eicosatetraenoate + H(+) [RHEA:74159] PMID:7937808
  1-octadecanoyl-2-(5Z,8Z,11Z,14Z-eicosatetraenoyl)-sn-glycero-3-phosphate + H2O => 2-(5Z,8Z,11Z,14Z-eicosatetraenoyl)-sn-glycero-3-phosphate + octadecanoate + H(+) [RHEA:74163] PMID:7937808
  a 1,2-diacyl-sn-glycero-3-phosphocholine + H2O => a 2-acyl-sn-glycero-3-phosphocholine + a fatty acid + H(+) [RHEA:18689]
  a 1,2-diacyl-sn-glycero-3-phosphoethanolamine + H2O => a 2-acyl-sn-glycero-3-phosphoethanolamine + a fatty acid + H(+) [RHEA:44408]
  a 1,2-diacyl-sn-glycero-3-phospho-L-serine + H2O => a 2-acyl-sn-glycero-3-phospho-L-serine + a fatty acid + H(+) [RHEA:42212]
  a 1,2-diacyl-sn-glycero-3-phospho-(1'-sn-glycerol) + H2O => 2-acyl-sn-glycero-3-phospho-(1'-sn-glycerol) + a fatty acid + H(+) [RHEA:67428]
  1-hexadecanoyl-2-(9Z-octadecenoyl)-sn-glycero-3-phospho-(1'-sn-glycerol) + H2O => 2-(9Z-octadecenoyl)-sn-glycero-3-phospho-(1'-sn-glycerol) + hexadecanoate + H(+) [RHEA:74103]
  1-acyl-2-(5Z,8Z,11Z,14Z-eicosatetraenoyl)-sn-glycero-3-phosphocholine + H2O => 2-(5Z,8Z,11Z,14Z)-eicosatetraenoyl-sn-glycero-3-phosphocholine + a fatty acid + H(+) [RHEA:74247]
  1-acyl-2-(5Z,8Z,11Z,14Z)-eicosatetraenoyl-sn-glycero-3-phosphoethanolamine + H2O => 2-(5Z,8Z,11Z,14Z)-eicosatetraenoyl-sn-glycero-3-phosphoethanolamine + a fatty acid + H(+) [RHEA:74251]
  1-(9Z-octadecenoyl)-2-(7Z,10Z,13Z,16Z,19Z-docosapentaenoyl)-sn-glycero-3-phospho-1D-myo-inositol + H2O => 2-(7Z,10Z,13Z,16Z,19Z-docosapentaenoyl)-sn-glycero-3-phospho-1D-myo-inositol + (9Z)-octadecenoate + H(+) [RHEA:76971]
  1-(9Z-octadecenoyl)-2-(5Z,8Z,11Z,14Z-eicosatetraenoyl)-sn-glycero-3-phospho-1D-myo-inositol + H2O => 2-(5Z,8Z,11Z,14Z-eicosatetraenoyl)-sn-glycero-3-phospho-(1D-myo-inositol) + (9Z)-octadecenoate + H(+) [RHEA:76975]
  1,2-di-(9Z-octadecenoyl)-sn-glycero-3-phospho-1D-myo-inositol + H2O => 2-(9Z-octadecenoyl)-sn-glycero-3-phospho-1D-myo-inositol + (9Z)-octadecenoate + H(+) [RHEA:76979]
  1-(9Z-octadecenoyl)-2-(8Z,11Z,14Z-eicosatrienoyl)-sn-glycero-3-phospho-1D-myo-inositol + H2O => 2-(8Z,11Z,14Z-eicosatrienoyl)-sn-glycero-3-phospho-1D-myo-inositol + (9Z)-octadecenoate + H(+) [RHEA:76983]
  1,2-di-(9Z-octadecenoyl)-sn-glycero-3-phosphocholine + H2O => (9Z-octadecenoyl)-sn-glycero-3-phosphocholine + (9Z)-octadecenoate + H(+) [RHEA:38699]
  Location: Cytoplasm
  Function: Phospholipase A1 (PLA1) that hydrolyzes ester bonds at the sn-1 position of glycerophospholipids producing a free fatty acid and a lysophospholipid (PubMed:10924127, PubMed:7937808, PubMed:9488669). Prefers phosphatidate (1,2-diacyl-sn-glycero-3-phosphate, PA) as substrate in vitro, but can efficiently hydrolyze phosphatidylinositol (1,2-diacyl-sn-glycero-3-phospho-(1D-myo-inositol), PI), as well as a range of other glycerophospholipid substrates such as phosphatidylcholine (1,2-diacyl-sn-glycero-3-phosphocholine, PC), phosphatidylethanolamine (1,2-diacyl-sn-glycero-3-phosphoethanolamine, PE), phosphatidylserine (1,2-diacyl-sn-glycero-3-phospho-L-serine, PS) and phosphatidylglycerol (1,2-diacyl-sn-glycero-3-phospho-(1'-sn-glycerol), PG) (PubMed:10924127, PubMed:7937808). Involved in the regulation of the endogenous content of polyunsaturated PI and PS lipids in the nervous system. Changes in these lipids extend to downstream metabolic products like PI phosphates PIP and PIP2, which play fundamental roles in cell biology (By similarity). Regulates mitochondrial morphology. These dynamic changes may be due to PA hydrolysis at the mitochondrial surface (By similarity). May play a regulatory role in spermatogenesis or sperm function (PubMed:7937808).
  Evidence for the pathway: by similarity

Pathway: phosphatidylinositol metabolism (phospholipid metabolism) in Bos taurus (Bovine).
